Caption: Primary pathways for homology-dependent double-strand break (DSB) repair. Recombinational repair of a DSB is initiated by 5′ to 3′ resection of the DNA end(s). The resulting 3′ single-stranded end(s) invade an intact homologous duplex (in red) to prime DNA synthesis. For DSBs that are repaired by the classical double-strand break repair (DSBR) model, the displaced strand from the donor duplex pairs with the 3′ single-stranded DNA (ssDNA) tail at the other side of the break, which primes a second round of DNA synthesis. After ligation of the newly synthesized DNA to the resected 5′ strands, a double-Holliday junction (dHJ) intermediate is generated. The dHJ can be either dissolved by branch migration (indicated by arrows) into a hemicatenane (HC) leading to noncrossover (NCO) products or resolved by endonucleolytic cleavage (indicated by triangles) to produce NCO (positions 1, 2, 3, and 4) or CO (positions 1, 2, 5, and 6) products. Alternatively to the double-strand break repair (DSBR) pathway, the invading strand is often displaced after limited synthesis and the nascent complementary strand anneals with the 3′ single-stranded tail of the other end of the DSB. After fill-in synthesis and ligation, this pathway generates NCO products and is referred to as synthesis-dependent strand annealing (SDSA).
Paper: Cell Biology of Mitotic Recombination. Michael Lisby, et al. Cold Spring Harb Perspect Biol. 2015 Mar;7(3):a016535. PMC4355273, F1
Pathway figure: Primary pathways for homology-dependent double-strand break (DSB) repair
